Bromine
Homo sapiens, Comparative Toxicogenomics Database, MeSH D001966

Bromine results in decreased activity of protein:
- CFTR (PMID 15286085)
